A KEGG module

[Reaction steps]
1. Sedoheptulose 7-phosphate => D-glycero-beta-D-manno-Heptose 7-phosphate. Sedoheptulose 7-phosphate <=> D-glycero-beta-D-manno-Heptose 7-phosphate (R05645, EC 5.3.1.28); catalysed by D-sedoheptulose 7-phosphate isomerase (gmhA, lpcA, K03271). Genes: E. coli gmhA.
2. D-glycero-beta-D-manno-Heptose 7-phosphate => D-glycero-beta-D-manno-Heptose 1,7-bisphosphate. ATP + D-glycero-beta-D-manno-Heptose 7-phosphate <=> ADP + D-glycero-beta-D-manno-Heptose 1,7-bisphosphate (R05646, EC 2.7.1.167); catalysed by D-beta-D-heptose 7-phosphate kinase / D-beta-D-heptose 1-phosphate adenosyltransferase (gmhC, hldE, K03272), D-glycero-beta-D-manno-heptose-7-phosphate kinase (rfaE1, K21344). Genes: E. coli hldE.
3. D-glycero-beta-D-manno-Heptose 1,7-bisphosphate => D-glycero-beta-D-manno-Heptose 1-phosphate. D-glycero-beta-D-manno-Heptose 1,7-bisphosphate + H2O <=> D-glycero-beta-D-manno-Heptose 1-phosphate + Orthophosphate (R05647, EC 3.1.3.82); catalysed by D-glycero-D-manno-heptose 1,7-bisphosphate phosphatase (gmhB, K03273). Genes: E. coli gmhB.
4. D-glycero-beta-D-manno-Heptose 1-phosphate => ADP-D-glycero-beta-D-manno-heptose. ATP + D-glycero-beta-D-manno-Heptose 1-phosphate <=> Diphosphate + ADP-D-glycero-beta-D-manno-heptose (R05644, EC 2.7.7.70); catalysed by D-beta-D-heptose 7-phosphate kinase / D-beta-D-heptose 1-phosphate adenosyltransferase (gmhC, hldE, K03272), D-glycero-beta-D-manno-heptose 1-phosphate adenylyltransferase (rfaE2, K21345). Genes: E. coli hldE.
5. ADP-D-glycero-beta-D-manno-heptose => ADP-L-glycero-beta-D-manno-heptose. ADP-D-glycero-beta-D-manno-heptose <=> ADP-L-glycero-beta-D-manno-heptose (R05176, EC 5.1.3.20); catalysed by ADP-L-glycero-D-manno-heptose 6-epimerase (gmhD, rfaD, K03274). Genes: E. coli rfaD.

[Required orthologs, block by block]
1. D-sedoheptulose 7-phosphate isomerase (gmhA, lpcA, K03271)
2. D-beta-D-heptose 7-phosphate kinase / D-beta-D-heptose 1-phosphate adenosyltransferase (gmhC, hldE, K03272) or D-glycero-beta-D-manno-heptose-7-phosphate kinase (rfaE1, K21344)
3. D-glycero-D-manno-heptose 1,7-bisphosphate phosphatase (gmhB, K03273)
4. D-beta-D-heptose 7-phosphate kinase / D-beta-D-heptose 1-phosphate adenosyltransferase (gmhC, hldE, K03272) or D-glycero-beta-D-manno-heptose 1-phosphate adenylyltransferase (rfaE2, K21345)
5. ADP-L-glycero-D-manno-heptose 6-epimerase (gmhD, rfaD, K03274)

[Logical definition]
K03271 (K03272,K21344) K03273 (K03272,K21345) K03274

[Organisms with the complete set]
- 2196 genomes: Bacteria 2192, Other 4
- Including Escherichia coli K-12 MG1655

The module described above: ADP-LDmanHep biosynthesis, sedoheptulose-7P => ADP-LDmanHep
KEGG module M00064
Class: Pathway modules > Glycan metabolism > Nucleotide sugar biosynthesis

[Pathways]
- O-Antigen nucleotide sugar biosynthesis (map00541)
- Metabolic pathways (map01100)
- Biosynthesis of nucleotide sugars (map01250)

[References]
- Kneidinger B et al. Biosynthesis pathway of ADP-L-glycero-beta-D-manno-heptose in Escherichia coli. J Bacteriol 184:363-9 (2002) doi:10.1128/JB.184.2.363-369.2002
